MNXR135948: Phospholipase A1 (phosphatidylethanolamine, n-C12:0) (periplasm)

Reaction: 2-Acyl-sn-glycero-3-phosphoethanolamine dodecanoyl + dodecanoate = phosphatidylethanolamine didodecanoyl + H2O
Not balanced or not checked.
EC numbers: 3.1.1.32 (phospholipase A1)

The same reaction in each source database:
- ModelSEED rxn09130 (Phospholipase A1 (phosphatidylethanolamine, n-C12:0) (periplasm); PLIPA1E120pp; Phospholipase A1 (phosphatidylethanolamine, n-C12:0)): H2O + phosphatidylethanolamine didodecanoyl = H+ + ddca + 2-Acyl-sn-glycero-3-phosphoethanolamine dodecanoyl
